References for The Viral Latent Membrane Protein (VLMP) Family (TC 9.B.387)
============================================================

Bentz, G.L., C.B. Whitehurst, and J.S. Pagano. (2011). Epstein-Barr virus latent membrane protein 1 (LMP1) C-terminal-activating region 3 contributes to LMP1-mediated cellular migration via its interaction with Ubc9. J. Virol. 85: 10144-10153.
Bentz, G.L., J. Shackelford, and J.S. Pagano. (2012). Epstein-Barr virus latent membrane protein 1 regulates the function of interferon regulatory factor 7 by inducing its sumoylation. J. Virol. 86: 12251-12261.
Cen, O. and R. Longnecker. (2015). Latent Membrane Protein 2 (LMP2). Curr Top Microbiol Immunol 391: 151-180.
Cheerathodi, M., D. Nkosi, A.S. Cone, S.B. York, and D.G. Meckes, Jr. (2021). Epstein-Barr Virus LMP1 Modulates the CD63 Interactome. Viruses 13:.